Possible Homo sapiens genes, matched automatically to the figure's text: CD160, TLR9, HDAC11, STAT3, HOTAIR, MEX3B, IFNG, DDX5, DLEU2, RELA
Possible Mus musculus genes, matched automatically to the figure's text: Cd160, Tlr9, Hdac11, Stat3, Hotair, Mex3b, Ifng, Suz12, Ezh2, Eed, Ddx5, Dleu2, Rela

Caption: HBV-related lncRNAs targeting the host genome (Part I). The signaling pathway of IFN-associated lncRNA whose target of action is located in the host genome. Colour blocks indicate different molecules, irregular lines indicate lncRNA, and large double-stranded lines indicate host genomic DNA. Green arrows indicate the upregulation, while red arrows indicate the downregulation.
Paper: When does hepatitis B virus meet long-stranded noncoding RNAs?. Bingxin Lei, et al. Front Microbiol. 2022;13:962186. PMC9479684, F5
Pathway figure: When does hepatitis B virus meet long-stranded noncoding RNAs?
